Relations between molecules in a Homo sapiens pathway from HumanCyc.
The pairs below are inferred automatically from reactions and complexes. Any citations are for those, not for the pair itself.

- HEME is consumed under control of HCCS [PMID 23150584].

Genes (1): HCCS
Small molecules (1): HEME

Pathway: cytochrome c biogenesis